TFAP2C
Organism: Homo sapiens
Identifier: Q92754
Protein name: Transcription factor AP-2 gamma

Regulation collected from pathway and interaction resources:
1. UBE2I (SUMO-conjugating enzyme UBC9) acts on TFAP2C [HINT, HPRD, HPRD-phos, IntAct, Lit-BM-17, SPIKE; PMID 12072434, 24835590, 17145710]
2. Signalling regulators without a cited paper, each activates TFAP2C: TP63 [Wang]
3. ESR1 (Estrogen receptor) induces transcription of TFAP2C [DoRothEA-A, HOCOMOCO, HTRI, HTRIdb, JASPAR, PAZAR, RegNetwork, TRED, DoRothEA confidence A; PMID 14565844, 18414489, 20034404]
4. SP3 (Transcription factor Sp3) represses transcription of TFAP2C [ExTRI, NTNU.Curated; PMID 12733991, 12801994]
5. POU5F1+SOX17 complex induces transcription of TFAP2C [SIGNOR; PMID 31583686]
6. SP1 (Transcription factor Sp1) induces transcription of TFAP2C [ExTRI, NTNU.Curated; PMID 12801994]
7. hsa-miR-10b* targets the mRNA of TFAP2C [miRDeathDB, ncRDeathDB; PMID 21471404]
8. hsa-miR-10b-5p targets the mRNA of TFAP2C [miRDeathDB, miRTarBase, ncRDeathDB; PMID 21471404]
9. hsa-miR-29c targets the mRNA of TFAP2C [miRTarBase; PMID 21436257]
10. Sumoylation at Lys10 by UBE2I [HPRD; PMID 12072434]
11. Binding partners, no direction known: CITED2 [HINT, HPRD, Lit-BM-17, SPIKE; PMID 11744733, 12586840, 17145710]; TP53 [HPRD, SPIKE; PMID 12226108, 16713569]

Intercellular roles and location: intracellular